Enzyme: Rps6ka2
Species: Rattus norvegicus
Database: iPTMnet
Note: the organism is that of the substrates

Substrates (phosphorylation sites) (2):
- Nr4a1 (nuclear receptor subfamily 4, group A, member 1): S350 (SIGNOR); PMID 11883936
- L1cam (L1 cell adhesion molecule): S1154 (SIGNOR); PMID 8663493
